Regulatory natural autoantibodies to apoptotic cells: Pallbearers and protectors
Regulatory natural autoantibodies to apoptotic cells: Pallbearers and protectors. Gregg J. Silverman. Arthritis Rheum. ;63(3):597-602. PMC3056121, F1

At left, the pathogenic autoantibody pathway can involve autoantigens, which in health are primarily sequestered in the nucleus. In murine lupus models, these IgG2a autoantibodies are made under Th1-biased autoimmune responses. These immune complexes can trigger activating FcγR, which causes internalization followed by interactions with the stimulatory TLR7 and TLR9 otherwise sequestered within intracellular compartments. At right, the opposing pro-homeostatic anti-ACM antibodies, which are present in the circulation from birth, inhibit the pro-inflammatory influences of TLR ligands, as well as the activating activity of pathogenic lupus autoantibodies to DNA and RNA Abs. A depiction of C1q is shown, while MBL may play similar or overlapping roles. C’ R, complement receptor(s); AC R, apoptotic cell receptor(s).

Automatic matches of the figure's words to Homo sapiens gene names (unchecked): TLR9, TLR7, PC, ACR
